aurantoside A biosynthetic gene cluster from Chloroflexi bacterium TSY (MIBiG BGC0002131)

Organism: Chloroflexi bacterium TSY (NCBI taxon 2834438)
Biosynthetic class: NRPS, Type I (thioesterases KFU94_14630); PKS, Type I; saccharide, hybrid/tailoring (glycosyltransferase KFU94_14635; glycosyltransferase KFU94_14660; glycosyltransferase KFU94_14640)
Locus: JAHBNG010000012.1, positions 128405-167526. Evidence linking the locus to the compound: Enzymatic assays; Heterologous expression
Annotation: completeness complete, quality questionable.

Compounds
- aurantoside A: SMILES C[C@@H]1[C@H]([C@@H]([C@@H](O1)O[C@@H]2CO[C@H]([C@H]([C@H]2O)O)O[C@H]3[C@@H]([C@@H](COC3N4[C@H](C(=O)/C(=C(\C=C\C=C\C=C\C=C\C=C(\C=C(/C)\Cl)/Cl)/O)/C4=O)CC(=O)N)O)O)OC)O; bioactivity: antifungal, cytotoxic; structure evidence: Mass spectrometry; database ids pubchem:54681529, chembl:CHEMBL502660

Assembly line
Module 1 on KFU94_14625 (PKS modular): ketosynthase - acyltransferase - dehydratase - ketoreductase - ACP. iterative
Module 2 on KFU94_14630 (PKS modular): ketosynthase - acyltransferase - ACP
Module 3 on KFU94_14630 (NRPS type1): condensation (LCL) - adenylation selecting asparagine [Structure-based inference [doi:10.1093/pnasnexus/pgab007]]

Genes, in cluster order
- KFU94_14595 (MBV7329448.1): ABC transporter ATP-binding protein/permease. predicted role: transport
- KFU94_14600 (MBV7329449.1): hypothetical protein
- KFU94_14605 (MBV7329450.1): ATP-binding cassette domain-containing protein. predicted role: transport; domains Peptidase_C39
- KFU94_14610 (MBV7329451.1): heavy metal translocating P-type ATPase. predicted role: other
- KFU94_14615 (MBV7329452.1): tryptophan 7-halogenase. predicted role: biosynthetic, additional; domains Trp_halogenase
- KFU94_14620 (MBV7329453.1): NAD(P)/FAD-dependent oxidoreductase. predicted role: biosynthetic, additional; domains Trp_halogenase
- KFU94_14625 (MBV7329454.1): type I polyketide synthase. predicted role: biosynthetic; domain order PKS_KS(Hybrid-KS) - PKS_AT - PKS_DH - PKS_KR - PKS_PP
- KFU94_14630 (MBV7329455.1): amino acid adenylation domain-containing protein. predicted role: biosynthetic; domain order PKS_KS(Hybrid-KS) - PKS_AT - PKS_PP - Condensation_LCL - AMP-binding - PCP - Thioesterase
- KFU94_14635 (MBV7329456.1): hypothetical protein. predicted role: biosynthetic, additional; domains MGT
- KFU94_14640 (MBV7329457.1): glycosyl transferase family 1. predicted role: biosynthetic, additional; domains MGT
- KFU94_14645 (MBV7329458.1): FkbM family methyltransferase
- KFU94_14650 (MBV7329459.1): NAD-dependent epimerase/dehydratase family protein. predicted role: biosynthetic, additional; domain order TD
- KFU94_14655 (MBV7329460.1): NTP transferase domain-containing protein. predicted role: biosynthetic, additional; domains NTP_transf_3
- KFU94_14660 (MBV7329461.1): glycosyl transferase family 1. predicted role: biosynthetic, additional; domains MGT
- KFU94_14665 (MBV7329462.1): NAD-dependent epimerase/dehydratase family protein. predicted role: biosynthetic, additional; domain order NAD_binding_4
- KFU94_14670 (MBV7329463.1): MFS transporter. predicted role: transport
- KFU94_14675 (MBV7329464.1): hypothetical protein
- KFU94_14680 (MBV7329465.1): hypothetical protein

References: doi:10.1093/pnasnexus/pgab007